indole-3-acetate inactivation V

Organism: Arabidopsis thaliana
Source: AraCyc PMN 17

Identifier: PWY-5788
Pathway class: Indole-3-acetate Inactivation
References: PMID 17548096, 15749753, 7792599

Summary:
General Background The plant hormone (indol-3-yl)acetate (IAA) can be inactivated via multiple mechanisms A common mechanism involves in non-decarboxylative oxidation. Zea mays readily oxidizes free IAA (indole-3-acetate inactivation I) whereas Populus tremula x Populus tremuloides (hybrid aspen) oxidizes (indol-3-yl)acetyl-L-aspartate (IAA-asp) (indole-3-acetate inactivation II). Arabidopsis thaliana oxidizes both free IAA and IAA-asp (indole-3-acetate inactivation IV). Other inactivation mechanisms involve direct glycosylation (indole-3-acetate inactivation IX), hydroxylation followed by O-glucosylation (indole-3-acetate inactivation III, indole-3-acetate inactivation VII), N-glucosylation (indole-3-acetate inactivation VI), and conjugation with different amino acids (indole-3-acetate inactivation VIII), which could be followed by further hydroxylation (indole-3-acetate inactivation V). IAA (indole-3-acetic acid), one of the most common active forms of the phytohormone auxin, is often present in conjugated forms. Free IAA is involved in regulating many aspects of plant growth from embryogenesis to root and shoot development and reproduction. Meanwhile, conjugated forms of auxin play varied roles: some still have biological activity, others serve as inactive storage forms, and some appear to be permanently inactivated [PMID 15749753]. About This Pathway A number of different IAA metabolites have been isolated in Arabidopsis thaliana, including (indol-3-yl)acetyl-L-alanine, (indol-3-yl)acetyl-L-leucine, (indol-3-yl)acetyl-L-aspartate, (indol-3-yl)acetyl-L-glutamate, (2-oxindol-3-yl)acetyl-L-aspartate, and 1-O-(indol-3-ylacetyl)-β-D-glucose (rev in [PMID 15749753]). New conjugated forms of IAA continue to be identified through improved isolation and verification technologies, including (6-hydroxy-indol-3-yl)acetyl-L-valine (6-OH-IAA-Val) and (6-hydroxy-indol-3-yl)acetyl-L-phenylalanine (6-OH-IAA-Phe), which were identified using LC-ESI-MS/MS techniques [PMID 17548096]. Radiotracer labeling studies indicate that 6-OH-IAA-Val and 6-OH-IAA-Phe can be generated using deuterated forms of (indol-3-yl)acetyl-L-valine and (indol-3-yl)acetyl-L-phenylalanine respectively, whereas they do not seem to arise from a 6-hydroxy-IAA precursor [PMID 17548096]. Neither (indol-3-yl)acetyl-L-valine nor (indol-3-yl)acetyl-L-phenylalanine have been isolated from Arabidopsis thaliana to date, though there is some evidence for the presence of these compounds in mosses and liverworts [PMID 10562246]. Moreover some GH3 family members from Arabidopsis can synthesis IAA-Val and/or IAA-Phe in vitro [PMID 15659623], and a recombinant IAA-amide hydrolase from Arabidopsis, ILR1, can act on IAA-Phe and IAA-Val [PMID 7792599]. Additional conjugates of these compounds, namely oxindole-3-acetyl-L-valine and oxindole-3-acetyl-L-phenylalanine, were also generated during the radiotracing studies. These IAA metabolites have not been encountered in Arabidopsis thaliana plants yet, either, but will be investigated in the future. Neither 6-OH-IAA-Val nor 6-OH-IAA-phenylalanine show auxin activity in root elongation assays in Arabidopsis thaliana seedlings, suggesting that they are inactive products of auxin catabolism [PMID 17548096]. Subsequent modifications to these molecules are likely [PMID 17548096] and need to be characterized.

Steps:
1. (indol-3-yl)acetate + L-valine + ATP => H+ + (indol-3-yl)acetyl-L-valine + AMP + pyrophosphate (EC 6.3; RXN-9083)
   enzyme: indole-3-acetyl-valine synthetase, encoded by AT2G23170; evidence: PMID 15659623. Note: By conjugating amino acids to the potent phytohormone, indole-3-acetic acid (IAA), this enzyme helps to reduce the level of free auxin available in cells. GH3.2 can use a wide variety of amino acids as substrates and it can also act on indole-3-butyric acid in vitro, but the exact reactions catalyzed by this enzyme in vivo remain unknown [PMID 15659623].
   enzyme: indole-3-acetyl-valine synthetase, encoded by AT4G27260; evidence: PMID 15659623. Note: By conjugating amino acids to the potent phytohormone, indole-3-acetic acid (IAA), this enzyme helps to reduce the level of free auxin available in cells. GH3.5 can use a wide variety of amino acids as substrates and it can also act on indole-3-butyric acid in vitro, but the exact reactions catalyzed by this enzyme in vivo remain unknown [PMID 15659623].
   enzyme: indole-3-acetyl-valine synthetase, encoded by AT5G54510; evidence: PMID 15659623. Note: By conjugating amino acids to the potent phytohormone, indole-3-acetic acid (IAA), this enzyme helps to reduce the level of free auxin available in cells. GH3.6 can use a wide variety of amino acids as substrates and it can also act on indole-3-butyric acid in vitro, but the exact reactions catalyzed by this enzyme in vivo remain unknown [PMID 15659623].
2. (indol-3-yl)acetyl-L-valine => (6-hydroxy-indol-3-yl)acetyl-L-valine (RXN-9079)
   no enzyme is linked to this step in the database
3. (indol-3-yl)acetate + L-phenylalanine + ATP => H+ + (indol-3-yl)acetyl-L-phenylalanine + AMP + pyrophosphate (EC 6.3; RXN-9084)
   enzyme: enzyme, encoded by AT5G13350, AT2G14960, AT5G13380, AT5G13360, AT2G47750, AT5G13370
   enzyme: indole-3-acetyl-phenylalanine synthetase, encoded by AT2G23170, AT4G37390; evidence: PMID 15659623. Note: By conjugating amino acids to the potent phytohormone, indole-3-acetic acid (IAA), this enzyme helps to reduce the level of free auxin available in cells. GH3.2 can use a wide variety of amino acids as substrates and it can also act on indole-3-butyric acid in vitro, but the exact reactions catalyzed by this enzyme in vivo remain unknown [PMID 15659623].
   enzyme: indole-3-acetyl-phenylalanine synthetase, encoded by AT1G28130; evidence: PMID 15659623. Note: By conjugating amino acids to the potent phytohormone, indole-3-acetic acid (IAA), this enzyme helps to reduce the level of free auxin available in cells. GH3.17 can use a wide variety of amino acids as substrates in vitro, but the exact reactions catalyzed by this enzyme in vivo remain unknown [PMID 15659623].
   enzyme: indole-3-acetyl-phenylalanine synthetase, encoded by AT4G27260; evidence: PMID 15659623. Note: By conjugating amino acids to the potent phytohormone, indole-3-acetic acid (IAA), this enzyme helps to reduce the level of free auxin available in cells. GH3.5 can use a wide variety of amino acids as substrates and it can also act on indole-3-butyric acid in vitro, but the exact reactions catalyzed by this enzyme in vivo remain unknown [PMID 15659623].
   enzyme: indole-3-acetyl-phenylalanine synthetase, encoded by AT5G54510; evidence: PMID 15659623. Note: By conjugating amino acids to the potent phytohormone, indole-3-acetic acid (IAA), this enzyme helps to reduce the level of free auxin available in cells. GH3.6 can use a wide variety of amino acids as substrates and it can also act on indole-3-butyric acid in vitro, but the exact reactions catalyzed by this enzyme in vivo remain unknown [PMID 15659623].
   enzyme: indole-3-acetyl-phenylalanine synthetase, encoded by AT1G59500; evidence: PMID 15659623. Note: By conjugating amino acids to the potent phytohormone, indole-3-acetic acid (IAA), this enzyme helps to reduce the level of free auxin available in cells. GH3.4 can use a wide variety of amino acids as substrates and it can also act on indole-3-butyric acid in vitro, but the exact reactions catalyzed by this enzyme in vivo remain unknown [PMID 15659623].
4. (indol-3-yl)acetyl-L-phenylalanine => (6-hydroxy-indol-3-yl)acetyl-L-phenylalanine (RXN-9080)
   no enzyme is linked to this step in the database

Genes (12): GH3.3, WES1, DFL1, AT5G13350, GH3.1, AT5G13380, GH3.17, AT5G13360, BRU6, GH3.4, GH3.9, AT5G13370
